RHEA:29291: 3-oxocholest-4-en-26-oate--CoA ligase

Enzyme classification: EC 6.2.1.42, 3-oxocholest-4-en-26-oate--CoA ligase
Equation: (25S)-3-oxocholest-4-en-26-oate + ATP + CoA = (25S)-3-oxocholest-4-en-26-oyl-CoA + AMP + diphosphate
Participants:
- (25S)-3-oxocholest-4-en-26-oate [(25S)-Δ4-dafachronate]: CHEBI:71541; formula C27H41O3, charge -1; SMILES C[C@H](CCC[C@H](C)C(=O)[O-])[C@H]1CC[C@H]2[C@@H]3CCC4=CC(=O)CC[C@]4(C)[C@H]3CC[C@]12C
- ATP [ATP(4−)]: CHEBI:30616; formula C10H12N5O13P3, charge -4; SMILES Nc1ncnc2c1ncn2[C@@H]1O[C@H](COP(=O)([O-])OP(=O)([O-])OP(=O)([O-])[O-])[C@@H](O)[C@H]1O
- CoA [coenzyme A(4−)]: CHEBI:57287; formula C21H32N7O16P3S, charge -4; SMILES CC(C)(COP(=O)([O-])OP(=O)([O-])OC[C@H]1O[C@@H](n2cnc3c(N)ncnc32)[C@H](O)[C@@H]1OP(=O)([O-])[O-])[C@@H](O)C(=O)NCCC(=O)NCCS
- (25S)-3-oxocholest-4-en-26-oyl-CoA [(25S)-3-oxocholest-4-en-26-oyl-CoA(4−)]: CHEBI:83819; formula C48H72N7O18P3S, charge -4; SMILES C[C@H](CCC[C@H](C)C(=O)SCCNC(=O)CCNC(=O)[C@H](O)C(C)(C)COP(=O)([O-])OP(=O)([O-])OC[C@H]1O[C@@H](n2cnc3c(N)ncnc32)[C@H](O)[C@@H]1OP(=O)([O-])[O-])[C@H]1CC[C@H]2[C@@H]3CCC4=CC(=O)CC[C@]4(C)[C@H]3CC[C@]12C
- AMP [adenosine 5'-monophosphate(2−)]: CHEBI:456215; formula C10H12N5O7P, charge -2; SMILES Nc1ncnc2c1ncn2[C@@H]1O[C@H](COP(=O)([O-])[O-])[C@@H](O)[C@H]1O
- diphosphate [diphosphate(3−)]: CHEBI:33019; formula HO7P2, charge -3; SMILES O=P([O-])([O-])OP(=O)([O-])O
Reaction SMILES (left to right): [H][C@@]12CC/C3=C/C(=O)CC[C@]3(C)[C@@]1([H])CC[C@@]1(C)[C@@]2([H])CC[C@]1([H])[C@H](C)CCC[C@H](C)C(=O)[O-].NC1=NC=NC2=C1N=CN2[C@@H]1O[C@H](COP(=O)([O-])OP(=O)([O-])OP(=O)([O-])[O-])[C@@H](O)[C@H]1O.CC(C)(COP(=O)([O-])OP(=O)([O-])OC[C@H]1O[C@@H](N2C=NC3=C2N=CN=C3N)[C@H](O)[C@@H]1OP(=O)([O-])[O-])[C@@H](O)C(=O)NCCC(=O)NCCS>>[H][C@@]12CCC3=CC(=O)CC[C@]3(C)[C@@]1([H])CC[C@@]1(C)[C@@]2([H])CC[C@]1([H])[C@]([H])(C)CCC[C@H](C)C(=O)SCCNC(=O)CCNC(=O)[C@H](O)C(C)(C)COP(=O)([O-])OP(=O)([O-])OC[C@H]1O[C@@H](N2C=NC3=C2N=CN=C3N)[C@H](O)[C@@H]1OP(=O)([O-])[O-].NC1=NC=NC2=C1N=CN2[C@@H]1O[C@H](COP(=O)([O-])[O-])[C@@H](O)[C@H]1O.O=P([O-])([O-])OP(=O)([O-])O
Status: approved, chemically balanced.
Cross-references: MetaCyc RXN-12702; KEGG R10770
Specific form of: a carboxylate + ATP + CoA = an acyl-CoA + AMP + diphosphate (RHEA:24336)

Enzymes curated in Swiss-Prot (6 proteins, 6 organisms):
- Mycobacterium tuberculosis (strain ATCC 25618 / H37Rv): fadD19, Medium/long-chain-fatty-acid--CoA/3-oxocholest-4-en-26-oate--CoA ligase (P9WQ51; physiological direction left-to-right; experimental; PMID:24244004)
- Rhodococcus rhodochrous: fadD19, 3-oxocholest-4-en-26-oate--CoA ligase (E3UUE6; experimental; PMID:21602385)
- Mycobacterium bovis (strain ATCC BAA-935 / AF2122/97): fadD19, Medium/long-chain-fatty-acid--CoA/3-oxocholest-4-en-26-oate--CoA ligase (Q7TWB7; by similarity)
- Mycobacterium marinum (strain ATCC BAA-535 / M): fadD19, Medium/long-chain-fatty-acid--CoA/3-oxocholest-4-en-26-oate--CoA ligase (B2HI05; by similarity)
- Mycobacterium tuberculosis (strain CDC 1551 / Oshkosh): fadD19, Medium/long-chain-fatty-acid--CoA/3-oxocholest-4-en-26-oate--CoA ligase (P9WQ50; by similarity)
- Mycolicibacterium smegmatis (strain ATCC 700084 / mc(2)155) (Mycobacterium smegmatis): fadD19, Medium/long-chain-fatty-acid--CoA/3-oxocholest-4-en-26-oate--CoA ligase (A0R4Q2; physiological direction left-to-right; by similarity)

Literature: PMID:24244004, PMID:21602385
